MNXR200576: reaction in the MetaNetX namespace

Reaction: a reduced one electron carrier + a ferric hydroxamate complex = a hydroxamate siderophore + Fe(2+) + Acceptor
Not balanced or not checked.
Compounds:
- a reduced one electron carrier (MNXM1134311; metacycM:Donor-H1), H4*, charge 0, SMILES [H][*]([H])([H])[H]
- a ferric hydroxamate complex (MNXM148794; metacycM:Ferric-Hydroxamate-Complexes)
- a hydroxamate siderophore (MNXM1136307; metacycM:Hydroxamate-siderophores)
- Fe(2+) (MNXM1370983; chebi:29033), Fe, charge 2, SMILES [Fe+2]
- Acceptor (MNXM8975; keggC:C00028)
EC numbers: 1.16.99

The same reaction in each source database:
- MetaCyc RXN0-7426: a ferric hydroxamate complex + a reduced one electron carrier => a hydroxamate siderophore + an oxidized electron carrier + Fe2+
